Relations of Homo sapiens MAF1 in Comparative Toxicogenomics Database, through Pathway Commons
Gene-to-gene relations here were derived automatically, often by joining two papers through a shared chemical. They need not mean that one gene acts on the other.

MAF1 changes the state of CASP3 [PMID 31645432].
MAF1 has its expression controlled by INS [PMID 28628672].
MAF1 has its state changed by CUL2 [PMID 31645432]; PSMD1 [PMID 31645432].
MAF1 is affected by 17beta-estradiol [PMID 31614463]; 3-isobutyl-1-methyl-7H-xanthine [PMID 28628672]; CGP 52608 [PMID 28238834]; FR900359 [PMID 37730182]; N-benzyloxycarbonyl-L-leucyl-L-leucyl-L-leucinal [PMID 31645432]; acrolein [PMID 32699268]; alpha-pinene [PMID 32699268]; benzo[a]pyrene [PMID 27901495]; bisphenol A [PMID 25181051, 28628672, 29275510, 30816183, 33221593, 34947998]; bortezomib [PMID 31645432]; caffeine [PMID 35688186]; copper(II) sulfate [PMID 19549813]; coumarin [PMID 35688186]; cycloheximide [PMID 31645432]; dexamethasone [PMID 28628672]; dioxygen [PMID 31645432]; indometacin [PMID 28628672]; ozone [PMID 32699268, 35430440]; paracetamol [PMID 29067470]; pevonedistat [PMID 31645432]; sirolimus [PMID 31645432]; sunitinib [PMID 31533062]; urethane [PMID 28818685]; valproic acid [PMID 29154799]; volatile organic compound [PMID 32699268].
MAF1 is in a complex with RORA.